Reaction: ATP + N-Stearoyl-D-sphingosine <-> ADP + Stearoylceramide 1-phosphate (SABIO-RK)

Rattus norvegicus: ceramide kinase (EC 2.7.1.138). Source: Synaptic vesicle ceramide kinase. A calcium-stimulated lipid kinase that co-purifies with brain synaptic vesicles (PMID 2547795).
  N-Stearoyl-D-sphingosine + ATP => ADP + Stearoylceramide 1-phosphate; tissue brain; rate law Michaelis-Menten; pH 7.4, 30 °C; concentration(N-Stearoyl-D-sphingosine) 2e-06 to 2e-05 M, concentration(ATP) 0.0001 M, Vmax 1.667e-16 mol/s, Km(N-Stearoyl-D-sphingosine) 4e-06 M
  N-Stearoyl-D-sphingosine + ATP => ADP + Stearoylceramide 1-phosphate; tissue brain; activated by Ca2+; rate law Michaelis-Menten; pH 7.4, 30 °C; Km(N-Stearoyl-D-sphingosine) 9.1e-06 M, concentration(ATP) 0.0001 M, Vmax 1.867e-14 mol/s, concentration(Ca2+) 1e-05 M, concentration(N-Stearoyl-D-sphingosine) 2e-06 to 2e-05 M